bisindolylmaleimide
Cricetinae, Comparative Toxicogenomics Database, MeSH C088060

Bisindolylmaleimide results in increased expression of mRNA:
- CYP11B2 (PMID 9584833)
